Organism: Homo sapiens
Source: CollecTRI2
Regulator class: transcription cofactor
Content: signed links from curated resources and from text mining of abstracts (ExTRI2); counts in brackets are statements of an increase or a decrease

Activated targets (1):
- SNAI1 (snail family transcriptional repressor 1): ExTRI2; PMID 27531877

Repressed targets (3):
- CDH1 (cadherin 1): ExTRI2 (1 up, 4 down); PMID 16751104, 27531877
- CDKN1A (cyclin dependent kinase inhibitor 1A): ExTRI2; PMID 27462440
- KAT2A (lysine acetyltransferase 2A): ExTRI2; PMID 24220028

Regulator: SUPT20H (SPT20 homolog, SAGA complex component)
